MNXR203358: reaction in the MetaNetX namespace

Reaction: AH2 (MNXM1105763) + methyl ethyl sulfide (MNXM125528) = ethane (MNXM11523) + A (MNXM35) + methanethiol (MNXM652)
Not balanced or not checked.
Compounds:
- AH2 (MNXM1105763; chebi:17499), H4*, charge 0, SMILES [H][*]([H])([H])[H]
- methyl ethyl sulfide (MNXM125528; chebi:231886), C3H8S, charge 0, SMILES CCSC
- ethane (MNXM11523; chebi:42266), C2H6, charge 0, SMILES CC
- A (MNXM35; chebi:13193), H4*, charge 0, SMILES [H][*]([H])([H])[H]
- methanethiol (MNXM652; chebi:16007), CH4S, charge 0, SMILES [H]SC([H])([H])[H]

The same reaction in each source database:
- Rhea 81435: methyl ethyl sulfide + AH2 = ethane + methanethiol + A
